Pathway: N(7)-methylguanine-tRNA biosynthesis
Organism: Shewanella sp. (strain MR-4)

Class: tRNA modification

Member: tRNA (guanine-N(7)-)-methyltransferase, gene trmB (Shewmr4_1181), UniProt Q0HL06, EC 2.1.1.33
  guanosine(46) in tRNA + S-adenosyl-L-methionine = N(7)-methylguanosine(46) in tRNA + S-adenosyl-L-homocysteine [RHEA:42708]
  Evidence for the pathway: by sequence model
